Complex: TP53-TSPY1-USP7 complex
Species: Homo sapiens
Database: CORUM
Synonyms: TSPY1-USP7-p53 complex
Functions: spermatogenesis
Cell line: HEK293 cells
Purification: coimmunoprecipitation
Reference: PMID 29748603

Subunits (3):
- TP53 (tumor protein p53): Cellular tumor antigen p53
- TSPY1 (testis specific protein Y-linked 1): Testis-specific Y-encoded protein 1
- USP7 (ubiquitin specific peptidase 7): Ubiquitin carboxyl-terminal hydrolase 7
